MNXR131207: unspecific peroxygenase

Reaction: benzaldehyde + 2 H2O = benzyl alcohol + H2O2
Mass and charge balanced.
Compounds:
- benzaldehyde (MNXM371; chebi:17169), C7H6O, charge 0, SMILES O=CC1=CC=CC=C1
- H2O (WATER; mnx:WATER), H2O, charge 0, SMILES [H]O[H]
- benzyl alcohol (MNXM562; chebi:17987), C7H8O, charge 0, SMILES OCC1=CC=CC=C1
- H2O2 (MNXM732620; chebi:16240), H2O2, charge 0, SMILES [H]OO[H]
EC numbers: 1.11.2.1 (unspecific peroxygenase)

The same reaction in each source database:
- SABIO-RK 12301: H2O2 + Benzyl alcohol = 2 H2O + Benzaldehyde
